ADAM7 (Homo sapiens): relations recorded in Comparative Toxicogenomics Database

ADAM7 is affected by 17beta-hydroxy-17-methylestra-4,9,11-trien-3-one [PMID 17010675]; benzo[a]pyrene [PMID 27901495]; bisphenol A [PMID 31601247]; fulvestrant [PMID 31601247]; hydroquinone O-beta-D-glucopyranoside [PMID 17103032]; perfluorohexanesulfonic acid [PMID 25812627]; perfluorononanoic acid [PMID 25812627]; perfluorooctane-1-sulfonic acid [PMID 25812627]; perfluorooctanoic acid [PMID 25812627]; phenethyl isothiocyanate.